Reactions of EC class 1.19.1 outside named pathways (BKMS-react)

1. NADPH + 2 ferrileghemoglobin = NADP+ + 2 ferroleghemoglobin + H+
   enzyme: flavodoxin-NADP+ reductase (EC 1.19.1.1)
   note: NADH (see R00101); natural substrates
   ids: KEGG R00109; MetaCyc LEGHEMOGLOBIN-REDUCTASE-RXN; BRENDA BR36993
2. reduced flavodoxin + NADP+ = oxidized flavodoxin + NADPH + H+
   enzyme: flavodoxin-NADP+ reductase (EC 1.19.1.1)
   note: NADPH---hemoprotein reductase is this enzyme itself.   The reduced enzyme serves as electron-donor for heme-containing enzymes (ex. cytochrome P-450;ec 1.14.14.1); A flavoprotein. Can also reduce flavodoxin.; natural substrates, generic
   ids: KEGG R08551; MetaCyc FLAVONADPREDUCT-RXN; BRENDA BR51843
3. 2 ferricytochrome c + NADPH = 2 ferrocytochrome c + NADP+ + H+
   enzyme: flavodoxin-NADP+ reductase (EC 1.19.1.1)
   note: natural substrates
   ids: SABIO-RK 7252; BRENDA BS189439
4. NAD+ + electron-transfer quinol + reduced flavodoxin = NADH + electron-transfer quinone + flavodoxin semiquinone + H+
   enzyme:  (EC 1.19.1.M1)
   note: natural substrates, generic
   ids: MetaCyc RXN-21798
5. reduced flavodoxin I + NADP+ = oxidized flavodoxin I + NADPH + H+
   enzyme: flavodoxin-NADP+ reductase (EC 1.19.1.1)
   note: natural substrates
   ids: BRENDA BS436561
6. reduced flavodoxin II + NADP+ = oxidized flavodoxin II + NADPH + H+
   enzyme: flavodoxin-NADP+ reductase (EC 1.19.1.1)
   note: natural substrates
   ids: BRENDA BS436562